MNXR184493: reaction in the MetaNetX namespace

Reaction: 2 Reduced flavin + levopimaradienol + 2 O2 = 2 Flavin + levopimaric acid + 3 H2O
Not balanced or not checked.
Compounds:
- Reduced flavin (MNXM728242; seedM:cpd21035), C12H11N4O2*, charge 0, SMILES [*]N1C2=CC(C)=C(C)C=C2NC2C(=O)NC(=O)N=C21
- levopimaradienol (MNXM734877; metacycM:CPD-8705), C20H32O, charge 0, SMILES CC(C)C1=CC[C@H]2C(=C1)CCC1[C@](C)(CO)CCC[C@@]12C
- O2 (MNXM735438; chebi:15379), O2, charge 0, SMILES O=O
- Flavin (MNXM729101; seedM:cpd11630), C12H9N4O2*, charge 0, SMILES [*]N1C2=CC(C)=C(C)C=C2N=C2C(=O)NC(=O)N=C21
- levopimaric acid (MNXM741029; metacycM:CPD-8708), C20H29O2, charge -1, SMILES CC(C)C1=CC[C@H]2C(=C1)CCC1[C@](C)(C(=O)[O-])CCC[C@@]12C
- H2O (WATER; mnx:WATER), H2O, charge 0, SMILES [H]O[H]

The same reaction in each source database:
- ModelSEED rxn42221: 2 O2 + 2 Reduced flavin + levopimaradienol = 3 H2O + 3 H+ + L-Pimaric acid + 2 Flavin
